type III effector protein AvrRps4
KEGG ortholog K18874
Symbol: avrRps4

[Pathways]
- Plant-pathogen interaction (map04626)
